Text mining of the figure suggests these Homo sapiens genes: MUC1, TLR4, MYD88, TLR3, TLR7, MAVS, NLRP3

Caption: Modes of MUC1 control of cellular inflammatory signaling pathways. (A) Infection causes TLR activation, causing production of inflammatory mediators, such as TNF. In turn, MUC1 is upregulated and suppresses TLR signaling, attenuating inflammation. Direct binding of pathogen to MUC1-ED induces phosphorylation of the MUC1 cytoplasmic tail, increasing MUC1-CT association with TLRs at the cell surface, or within the endosome, competitively inhibiting recruitment of MyD88 and/or TRIF to the TLR and blocks downstream signaling. (B) Upon detection of PAMPs by PRRs at the cellular membrane and within the endosome, the TLR becomes activated and induces the NF-kB transcription pathway, resulting in upregulation of pro-IL-1β, pro-IL-18 and pro-caspase-1, ASC and NLRP3. A second stimulus then causes NLRP3 to nucleate ASC, inducing the characteristic speck-like structure and causes caspase-1 activation. Active caspase-1 cleaves the pro-IL-1β and pro-IL-18, creating the active cytokines IL-1β and IL-18, which are then secreted from the cell. (C) Activation of the MUC1-CT after interaction with pathogen causes recruitment to the TLR, and/or subsequent signaling that limits TLR activation of the signaling cascade and blocks upregulation of inflammasome components. Whether MUC1-CT interacts with NLRP3 directly remains to be determined.
Paper: The Role of the Cell Surface Mucin MUC1 as a Barrier to Infection and Regulator of Inflammation. Poshmaal Dhar, et al. Front Cell Infect Microbiol. 2019;9:117. PMC6491460, F2
Pathway figure: Modes of MUC1 control of cellular inflammatory signaling pathways
